# probable TonB-dependent receptor (PA1322); also called pfuA

Organism: Pseudomonas aeruginosa PAO1
Location: Outer Membrane
General function: transport, siderophore transport
Specific function: receptor activity, transporter activity, iron ion binding, siderophore transmembrane transporter activity